iECW_1372: Reactions with no subsystem
Organism: Escherichia coli W
19 reactions and 12 genes.

reaction | equation | compartment | EC | gene rule | PMID
AMMQT8_2: S-adenosylmethione:2-demethylmenaquinone methyltransferase | 2-Demethylmenaquinone 8 + S-Adenosyl-L-methionine => S-Adenosyl-L-homocysteine + H+ + Menaquinone 8 | cytosol | - | araH | -
CELLBpts_1: Cellobiose transport via PEP:Pyr PTS | Cellobiose [extracellular space] + Phosphoenolpyruvate [cytosol] => 6-Phospho-beta-D-glucosyl-(1,4)-D-glucose [cytosol] + Pyruvate [periplasm] | several | - | bcgE | -
LYSAM: Lysine 2,3-aminomutase | L-Lysine => (3S)-3,6-Diaminohexanoate | cytosol | 5.4.3.2 | yiaA | -
HEPK2: LPS heptose kinase II (LPS core synthesis) | ATP + Heptosyl-phospho-heptosyl-heptosyl-kdo2-lipidA => ADP + H+ + Phospho-heptosyl-phospho-heptosyl-heptosyl-kdo2-lipidA | cytosol | - | rfaY | -
GLCTR2: Glucosyltransferase II (LPS core synthesis) | Galactosyl-glucosyl-inner core oligosaccharide lipid A + UDPglucose => Glucosyl-galactosyl-glucosyl-inner core oligosaccharide lipid A + H+ + UDP | cytosol | - | rfaI | -
GLCTR3: Glucosyltransferase III (LPS core synthesis) | Glucosyl-galactosyl-glucosyl-inner core oligosaccharide lipid A + UDPglucose => Glucosyl-glucosyl-galactosyl-glucosyl-inner core oligosaccharide lipid A + H+ + UDP | cytosol | - | yphD | -
ALDD31: Aminoacetaldehyde oxidation | Aminoacetaldehyde + H2O + NAD+ => Glycine + 2 H+ + NADH | cytosol | - | yfiP | -
GLXO1: Glyoxylate oxidase | Glyoxylate + H2O + NAD+ => 2 H+ + NADH + Oxalate | cytosol | - | yfiP | -
4ABUTD: 4-Aminobutyraldehyde:NAD+ oxidoreductase | 4-Aminobutanal + H2O + NADP+ => 4-Aminobutanoate + 2 H+ + NADPH | cytosol | 1.2.1.3 | yfiP | -
GLYALDDr: D-Glyceraldehyde dehydrogenase | D-Glyceraldehyde + H2O + NAD+ => (R)-Glycerate + 2 H+ + NADH | cytosol | 1.2.1.3 | yfiP | -
NICRNS: Nicotinate D-ribonucleotide synthase (ATP) | ATP + Nicotinate D-ribonucleoside => ADP + H+ + Nicotinate D-ribonucleotide | cytosol | 2.7.1.173 | sucC | -
URFGTT | 2-Octaprenyl-6-methoxy-1,4-benzoquinone + S-Adenosyl-L-methionine => 2-Octaprenyl-3-methyl-6-methoxy-1,4-benzoquinone + S-Adenosyl-L-homocysteine + H+ | cytosol | 2.1.1.163, 2.1.1.201 | araH | -
FFSD: Beta-fructofuranosidase | H2O + Sucrose 6-phosphate => D-Fructose + D-Glucose 6-phosphate | cytosol | 3.2.1.26 | cobU | -
NMNHYD: Nicotinamide ribonucleotide phosphohydrolase | H2O + NMN => Phosphate + N Ribosylnicotinamide | cytosol | 3.1.3.5, 3.1.3.- | sucC | -
G3PCT: Glycerol-3-phosphate cytidylyltransferase | CTP + Glycerol 3-phosphate + H+ => CDPglycerol C12H19N3O13P2 + Diphosphate | cytosol | 2.7.7.39 | oppB | -
RAFH: Raffinose hydrolyzing enzyme | H2O + Raffinose C18H32O16 => D-Fructose + Melibiose | cytosol | 3.2.1.26 | cobU | -
UAG4Ei_copy2: UDP-N-acetylglucosamine 4-epimerase | UDP-N-acetyl-D-glucosamine => UDP-N-acetyl-D-galactosamine | cytosol | 5.1.3.7, 5.1.3.2 | yjdL | -
DMALRED: (S)-Malate:(acceptor) oxidoreductase | FAD + L-Malate => FADH2 + Oxaloacetate | cytosol | 1.1.5.4 | mqo | -
IMACTD: Imidazole acetaldeyde dehydrogenase | H2O + Imidazole-4-acetaldehyde + NAD+ => 2 H+ + Imidazole-4-acetate + NADH | cytosol | 1.2.1.3 | yfiP | -